DNA Replication Proteins
KEGG BRITE hierarchy ko03032

Eukaryotic type:
DNA Replication Initiation Factors
  pre-RC (pre-replication complex)
    K02603 ORC1; origin recognition complex subunit 1
    K02604 ORC2; origin recognition complex subunit 2
    K02605 ORC3; origin recognition complex subunit 3
    K02606 ORC4; origin recognition complex subunit 4
    K02607 ORC5; origin recognition complex subunit 5
    K02608 ORC6; origin recognition complex subunit 6
    K10727 CDT1; chromatin licensing and DNA replication factor 1
    K02213 CDC6; cell division control protein 6
    K02540 MCM2; DNA replication licensing factor MCM2 [EC:5.6.2.3]
    K02541 MCM3; DNA replication licensing factor MCM3 [EC:5.6.2.3]
    K02212 MCM4, CDC54; DNA replication licensing factor MCM4 [EC:5.6.2.3]
    K02209 MCM5, CDC46; DNA replication licensing factor MCM5 [EC:5.6.2.3]
    K02542 MCM6; DNA replication licensing factor MCM6 [EC:5.6.2.3]
    K02210 MCM7, CDC47; DNA replication licensing factor MCM7 [EC:5.6.2.3]
  CDK (cyclin dependent kinase)
    K06627 CCNA; cyclin-A
    K06626 CCNE; G1/S-specific cyclin-E1
    K02206 CDK2; cyclin-dependent kinase 2 [EC:2.7.11.22]
  DDK (Dbf-4 dependent kinase)
    K02214 CDC7; cell division control protein 7 [EC:2.7.11.1]
    K06629 DBF4, ASK; protein DBF4
    K02309 DBF4; regulatory subunit for Cdc7p protein kinase
  GINS complex
    K10732 GINS1, PSF1; GINS complex subunit 1
    K10733 GINS2, PSF2; GINS complex subunit 2
    K10734 GINS3; GINS complex subunit 3
    K10735 GINS4, SLD5; GINS complex subunit 4
  Other initiation factors
    K03507 DPB11; DNA replication regulator DPB11
    K10728 TOPBP1; topoisomerase (DNA) II binding protein 1
    K10729 SLD2; DNA replication regulator SLD2
    K10730 RECQL4; ATP-dependent DNA helicase Q4 [EC:5.6.2.4]
    K10731 SLD3; DNA replication regulator SLD3
    K06628 CDC45; cell division control protein 45
    K10737 MCM8; DNA helicase MCM8 [EC:5.6.2.4]
    K10738 MCM9; DNA helicase MCM9 [EC:5.6.2.4]
    K10736 MCM10; minichromosome maintenance protein 10
    K28390 MCMBP; minichromosome maintenance complex-binding protein
    K15254 HELB; DNA helicase B [EC:5.6.2.3]
    K24274 FAM111A; protein FAM111A
    K26052 CINP; cyclin-dependent kinase 2-interacting protein
    K26116 MTBP; Mdm2-binding protein
    K26117 TICRR; Treslin
DNA Replication Elongation Factors
  DNA polymerase alpha / primase complex
    K02320 POLA1; DNA polymerase alpha subunit A [EC:2.7.7.7]
    K02321 POLA2; DNA polymerase alpha subunit B
    K02684 PRI1; DNA primase small subunit [EC:2.7.7.102]
    K02685 PRI2; DNA primase large subunit
  DNA polymerase epsilon complex
    K02324 POLE; DNA polymerase epsilon subunit 1 [EC:2.7.7.7]
    K02325 POLE2; DNA polymerase epsilon subunit 2 [EC:2.7.7.7]
    K02326 POLE3; DNA polymerase epsilon subunit 3 [EC:2.7.7.7]
    K03506 POLE4; DNA polymerase epsilon subunit 4 [EC:2.7.7.7]
  DNA polymerase delta complex
    K02327 POLD1; DNA polymerase delta subunit 1 [EC:2.7.7.7]
    K02328 POLD2; DNA polymerase delta subunit 2
    K03504 POLD3; DNA polymerase delta subunit 3
    K03505 POLD4; DNA polymerase delta subunit 4
  DNA polymerase gamma complex (mitochondrial)
    K02332 POLG; DNA polymerase gamma 1 [EC:2.7.7.7]
    K02333 POLG2; DNA polymerase gamma 2
  RPA (replication protein A)
    K07466 RFA1, RPA1, rpa; replication factor A1
    K10739 RFA2, RPA2; replication factor A2
    K10740 RPA3; replication factor A3
    K10741 RPA4; replication factor A4
  RFC (replication factor C)
    K10754 RFC1; replication factor C subunit 1
    K10755 RFC2_4; replication factor C subunit 2/4
    K10756 RFC3_5; replication factor C subunit 3/5
  RNase H
    K03469 rnhA, RNASEH1; ribonuclease HI [EC:3.1.26.4]
    K10743 RNASEH2A; ribonuclease H2 subunit A [EC:3.1.26.4]
    K10744 RNASEH2B; ribonuclease H2 subunit B
    K10745 RNASEH2C; ribonuclease H2 subunit C
  Other elongation factors
    K04802 PCNA; proliferating cell nuclear antigen
    K28763 PCLAF; PCNA-associated factor
    K10742 DNA2; DNA replication ATP-dependent helicase/nuclease Dna2 [EC:5.6.2.3 3.1.-.-]
    K19783 HCS1; DNA polymerase alpha-associated DNA helicase A [EC:5.6.2.3]
    K04799 FEN1, RAD2; flap endonuclease-1 [EC:3.1.-.-]
    K10746 EXO1; exonuclease 1 [EC:3.1.-.-]
    K25861 ZRANB3; DNA annealing helicase and endonuclease ZRANB3 [EC:5.6.2.- 3.1.-.-]
    K10747 LIG1; DNA ligase 1 [EC:6.5.1.1 6.5.1.6 6.5.1.7]
    K26118 ATAD5; ATPase family AAA domain-containing protein 5
DNA Replication Termination Factors
  DNA methylation enzymes
    K00558 DNMT1, dcm; DNA (cytosine-5)-methyltransferase 1 [EC:2.1.1.37]
    K17398 DNMT3; DNA (cytosine-5)-methyltransferase 3 [EC:2.1.1.37]
  Prevention of re-replication factors
    K10749 GMNN; geminin
    K26119 MCIDAS; multicilin
    K05868 CCNB1; G2/mitotic-specific cyclin-B1
    K21770 CCNB2; G2/mitotic-specific cyclin-B2
    K21771 CCNB3; G2/mitotic-specific cyclin-B3
    K21777 CCNB; G2/mitotic-specific cyclin-B, other
    K02087 CDK1, CDC2; cyclin-dependent kinase 1 [EC:2.7.11.22 2.7.11.23]
  Telomere proteins
    Shelterin complex
      K11109 POT1; protection of telomeres protein 1
      K11110 TERF1, TRF1; telomeric repeat-binding factor 1
      K11111 TERF2, TRF2; telomeric repeat-binding factor 2
      K11112 TINF2, TIN2; TERF1-interacting nuclear factor 2
      K11113 TERF2IP, RAP1; telomeric repeat-binding factor 2-interacting protein 1
      K11114 ACD, TPP1; adrenocortical dysplasia protein
    TERB1-TERB2-MAJIN complex
      K25749 TERB1; telomere repeats-binding bouquet formation protein 1
      K25750 TERB2; telomere repeats-binding bouquet formation protein 2
      K25751 MAJIN; membrane-anchored junction protein
    CST complex (animals)
      K23311 CTC1; CST complex subunit CTC1
      K23312 STN1; CST complex subunit STN1
      K23313 TEN1; CST complex subunit TEN1
    CST complex (yeast)
      K11115 CDC13; cell division control protein 13
      K11117 STN1; protein STN1
      K11116 TEN1; telomere length regulation protein
    RIF proteins
      K11118 RIF1; RAP1-interacting factor 1
      K11119 RIF2; RAP1-interacting factor 2
    SIR proteins
      K11120 SIR1; regulatory protein SIR1
      K11121 SIR2; NAD-dependent protein deacetylase SIR2 [EC:2.3.1.286]
      K11122 SIR3; regulatory protein SIR3
      K11123 SIR4; regulatory protein SIR4
    K09426 RAP1; Myb-like DNA-binding protein RAP1
  Telomerase complex (animals)
    K11124 SMG6, EST1A; protein SMG6 [EC:3.1.-.-]
    K11125 SMG5, EST1B; protein SMG5
    K11126 TERT, EST2; telomerase reverse transcriptase [EC:2.7.7.49]
    K11127 TEP1; telomerase protein component 1
    Dyskerin complex
      K11128 GAR1, NOLA1; H/ACA ribonucleoprotein complex subunit 1
      K11129 NHP2, NOLA2; H/ACA ribonucleoprotein complex subunit 2
      K11130 NOP10, NOLA3; H/ACA ribonucleoprotein complex subunit 3
      K11131 DKC1, NOLA4, CBF5; H/ACA ribonucleoprotein complex subunit 4 [EC:5.4.99.-]
  Telomerase complex (fungi)
    K11132 EST1; telomere elongation protein [EC:2.7.7.-]
    K11126 TERT, EST2; telomerase reverse transcriptase [EC:2.7.7.49]
    K11133 EST3; telomere replication protein
    Sm core complex
      K11086 SNRPB, SMB; small nuclear ribonucleoprotein B and B'
      K11087 SNRPD1, SMD1; small nuclear ribonucleoprotein D1
      K11096 SNRPD2, SMD2; small nuclear ribonucleoprotein D2
      K11088 SNRPD3, SMD3; small nuclear ribonucleoprotein D3
      K11097 SNRPE, SME; small nuclear ribonucleoprotein E
      K11098 SNRPF, SMF; small nuclear ribonucleoprotein F
      K11099 SNRPG, SMG; small nuclear ribonucleoprotein G
  ELG1-RFC complex
    K11134 ELG1; telomere length regulation protein
    K10755 RFC2_4; replication factor C subunit 2/4
    K10756 RFC3_5; replication factor C subunit 3/5
  MRN complex
    K10865 MRE11; double-strand break repair protein MRE11
    K10866 RAD50; DNA repair protein RAD50 [EC:3.6.-.-]
    K10867 NBN, NBS1; nibrin
  Other termination factors
    K04728 ATM, TEL1; serine-protein kinase ATM [EC:2.7.11.1]
    K10900 WRN, RECQL2; werner syndrome ATP-dependent helicase [EC:5.6.2.4]
    K10901 BLM, RECQL3, SGS1; bloom syndrome protein [EC:5.6.2.4]
    K06642 PRKDC; DNA-dependent protein kinase catalytic subunit [EC:2.7.11.1]
    K10848 ERCC4, XPF; DNA excision repair protein ERCC-4 [EC:3.1.-.-]
    K24070 PARP1; poly [ADP-ribose] polymerase 1 [EC:2.4.2.30]
    K28005 PARP2; poly [ADP-ribose] polymerase 2 [EC:2.4.2.30]
    K10799 TNKS; tankyrase [EC:2.4.2.30]
    K11135 PINX1; Pin2-interacting protein X1
    K11136 RTEL1; regulator of telomere elongation helicase 1 [EC:5.6.2.3]
    K11137 TELO2, TEL2; telomere length regulation protein
    K01149 TRIR; telomerase RNA component interacting RNase [EC:3.1.13.-]
    K11138 RIF1; telomere-associated protein RIF1
    K15255 PIF1; ATP-dependent DNA helicase PIF1 [EC:5.6.2.3]
    K21772 PURA; transcriptional activator protein Pur-alpha
    K21800 PURG; purine-rich element-binding protein gamma
    K23314 WRAP53, TCAB1; telomerase Cajal body protein 1
    K25059 SDE2; replication stress response regulator SDE2
    K25186 RTF2; replication termination factor 2
    K22485 TBF1; protein TBF1
    K28506 GBP2, HRB1; serine/arginine (SR)-type shuttling mRNA binding protein
    K28514 TCG1; single-stranded TG1-3 DNA-binding protein
DNA Topoisomerases
  K03163 TOP1; DNA topoisomerase I [EC:5.6.2.1]
  K03164 TOP2; DNA topoisomerase II [EC:5.6.2.2]
  K03165 TOP3; DNA topoisomerase III [EC:5.6.2.1]

Prokaryotic type:
DNA Replication Initiation Factors
  Initiation factors (bacterial)
    K05787 hupA; DNA-binding protein HU-alpha
    K03530 hupB; DNA-binding protein HU-beta
    K04764 ihfA, himA; integration host factor subunit alpha
    K05788 ihfB, himD; integration host factor subunit beta
    K02313 dnaA; chromosomal replication initiator protein
    K02314 dnaB; replicative DNA helicase [EC:5.6.2.3]
    K02315 dnaC; DNA replication protein DnaC
    K02316 dnaG; DNA primase [EC:2.7.7.101]
    K03346 dnaB; replication initiation and membrane attachment protein
    K11144 dnaI; primosomal protein DnaI
    K18996 repC; replication initiation protein RepC
    K03111 ssb; single-strand DNA-binding protein
  Initiation factors (archaeal)
    K10725 cdc6A; archaeal cell division control protein 6
    K10726 mcm; replicative DNA helicase Mcm [EC:5.6.2.3]
    K02683 priS, pri1, priA; DNA primase small subunit [EC:2.7.7.102]
    K18882 priL, pri2, priB; DNA primase large subunit
    K09723 ginS; DNA replication factor GINS
DNA Replication Elongation Factors
  Elongation factors (bacterial)
    DNA polymerase III holoenzyme
      K02337 dnaE; DNA polymerase III subunit alpha [EC:2.7.7.7]
      K03763 polC; DNA polymerase III subunit alpha, Gram-positive type [EC:2.7.7.7]
      K02338 dnaN; DNA polymerase III subunit beta [EC:2.7.7.7]
      K02339 holC; DNA polymerase III subunit chi [EC:2.7.7.7]
      K02340 holA; DNA polymerase III subunit delta [EC:2.7.7.7]
      K02341 holB; DNA polymerase III subunit delta' [EC:2.7.7.7]
      K02342 dnaQ; DNA polymerase III subunit epsilon [EC:2.7.7.7]
      K14159 rnhA-dnaQ; ribonuclease HI / DNA polymerase III subunit epsilon [EC:3.1.26.4 2.7.7.7]
      K02343 dnaX; DNA polymerase III subunit gamma/tau [EC:2.7.7.7]
      K02344 holD; DNA polymerase III subunit psi [EC:2.7.7.7]
      K02345 holE; DNA polymerase III subunit theta [EC:2.7.7.7]
    RNase H
      K03469 rnhA, RNASEH1; ribonuclease HI [EC:3.1.26.4]
      K14159 rnhA-dnaQ; ribonuclease HI / DNA polymerase III subunit epsilon [EC:3.1.26.4 2.7.7.7]
      K22316 rhnA-cobC; ribonuclease H / adenosylcobalamin/alpha-ribazole phosphatase [EC:3.1.26.4 3.1.3.73]
      K03470 rnhB; ribonuclease HII [EC:3.1.26.4]
      K03471 rnhC; ribonuclease HIII [EC:3.1.26.4]
    Other elongation factors
      K02335 polA; DNA polymerase I [EC:2.7.7.7]
      K01972 E6.5.1.2, ligA, ligB; DNA ligase (NAD+) [EC:6.5.1.2]
      K23786 exoA; 5'-3' exonuclease [EC:3.1.11.-]
  Elongation factors (archaeal)
    B-family DNA polymerases
      K02319 pol; DNA polymerase, archaea type [EC:2.7.7.7]
    D-family DNA polymerases
      K02322 polC; DNA polymerase II large subunit [EC:2.7.7.7]
      K02323 polB; DNA polymerase II small subunit [EC:2.7.7.7]
    RNase H
      K03469 rnhA, RNASEH1; ribonuclease HI [EC:3.1.26.4]
      K03470 rnhB; ribonuclease HII [EC:3.1.26.4]
    RFC (replication factor C)
      K04800 rfcL; replication factor C large subunit
      K04801 rfcS; replication factor C small subunit
    Other elongation factors
      K10742 DNA2; DNA replication ATP-dependent helicase/nuclease Dna2 [EC:5.6.2.3 3.1.-.-]
      K04799 FEN1, RAD2; flap endonuclease-1 [EC:3.1.-.-]
      K10747 LIG1; DNA ligase 1 [EC:6.5.1.1 6.5.1.6 6.5.1.7]
DNA Replication Termination Factors
  Terminus site-binding protein
    K10748 tus, tau; DNA replication terminus site-binding protein
  DNA methylation enzymes
    K06223 dam; DNA adenine methylase [EC:2.1.1.72]
  Prevention of re-replication factors
    K03645 seqA; negative modulator of initiation of replication
    K10763 hda; DnaA-homolog protein
DNA Topoisomerases
  K02469 gyrA; DNA gyrase subunit A [EC:5.6.2.2]
  K02470 gyrB; DNA gyrase subunit B [EC:5.6.2.2]
  K02621 parC; topoisomerase IV subunit A [EC:5.6.2.2]
  K02622 parE; topoisomerase IV subunit B [EC:5.6.2.2]
  K03166 top6A; DNA topoisomerase VI subunit A [EC:5.6.2.2]
  K03167 top6B; DNA topoisomerase VI subunit B [EC:5.6.2.2]
  K03168 topA; DNA topoisomerase I [EC:5.6.2.1]
  K03169 topB; DNA topoisomerase III [EC:5.6.2.1]
  K03170 topG, rgy; reverse gyrase [EC:5.6.2.2 5.6.2.-]
